Kinetic measurements of one enzymatic reaction
Escherichia coli: long-chain-fatty-acid---CoA ligase (EC 6.2.1.3), fadD (P69451). Source: Isolation and characterization of the multiple charge isoforms of acyl-CoA synthetase from Escherichia coli (PMID 3907712).
  - forward direction; rate law Michaelis-Menten; pH 7.5, 37 °C; specific enz. activity 4e-05 ± 1.667e-06 mol s^-1 g^-1, concentration(Coenzyme A) 0.0005 M, concentration(ATP) 0.0025 M, Km(Dodecanoate) 1.9e-06 ± 7e-07 M
  - forward direction; rate law Michaelis-Menten; pH 7.5, 37 °C; Km(Dodecanoate) 2e-06 ± 9e-07 M, specific enz. activity 7.5e-05 ± 3.333e-06 mol s^-1 g^-1, concentration(Coenzyme A) 0.0005 M, concentration(ATP) 0.0025 M
  - forward direction; rate law Michaelis-Menten; pH 7.5, 37 °C; Km(Dodecanoate) 5.1e-07 ± 2e-07 M, concentration(Coenzyme A) 0.0005 M, concentration(ATP) 0.0025 M, specific enz. activity 3.667e-05 ± 1.667e-06 mol s^-1 g^-1
Homo sapiens: butyrate---CoA ligase (EC 6.2.1.2). Source: Characterization of the CoA ligases of human liver mitochondria catalyzing the activation of short- and medium-chain fatty acids and xenobiotic carboxylic acids (PMID 10434065).
  - forward direction; tissue liver; pH 8, 30 °C; concentration(ATP) 0.003 M, concentration(Coenzyme A) 0.00025 M, Km(Dodecanoate) 2.4e-05 ± 8e-06 M, Vmax/Km(Dodecanoate) 0.0001 l g^-1 s^-1, Vmax 2.5e-09 ± 8.333e-10 mol s^-1 g^-1
Homo sapiens: butyrate---CoA ligase (EC 6.2.1.2), ACSM2B (Q68CK6). Source: Characterization of the CoA ligases of human liver mitochondria catalyzing the activation of short- and medium-chain fatty acids and xenobiotic carboxylic acids (PMID 10434065).
  - forward direction; tissue liver; pH 8, 30 °C; Vmax 3.333e-09 mol s^-1 g^-1, concentration(Coenzyme A) 0.00025 M, Km(Dodecanoate) 6e-05 ± 1.9e-05 M, Vmax/Km(Dodecanoate) 5e-05 l g^-1 s^-1, concentration(ATP) 0.003 M

Reaction: ATP + Coenzyme A + Dodecanoate <-> Diphosphate + AMP + Lauroyl-CoA (SABIO-RK)